Organism: Escherichia coli O17:K52:H18 (strain UMN026 / ExPEC)

Member: Ethanolamine ammonia-lyase small subunit, gene eutC (ECUMN_2761), UniProt B7N630, EC 4.3.1.7
  ethanolamine = acetaldehyde + NH4(+) [RHEA:15313]
  Cofactors: adenosylcob(III)alamin
  Location: Bacterial microcompartment
  Evidence for the pathway: by sequence model

Pathway: ethanolamine degradation (amine and polyamine degradation) in Escherichia coli O17:K52:H18 (strain UMN026 / ExPEC).
